Organism: Pseudomonas aeruginosa PAO1
Location: Cytoplasmic
Specific function: DNA binding

Protein: probable transcriptional regulator (PA1241)